3'-dehydromaltose (cpd44905) in ModelSEED biochemistry

formula C12H20O11, charge 0, mass 340.283; SMILES O=C1[C@@H](O)[C@@H](O[C@H]2[C@H](O)[C@@H](O)C(O)O[C@@H]2CO)O[C@H](CO)[C@H]1O; InChIKey HKKHTABTHSUDBP-BTPWMNQDSA-N

Synonyms: 3'-ketomaltose; 3-dehydro-alpha-D-glucopyranose-(1->4)-D-glucopyranose

MetaCyc 3-Ketomaltose

Formed in:
- Maltose + 2 Cytochromes-C-Oxidized <=> 2 H+ + 2 Cytochromes-C-Reduced + 3'-dehydromaltose (rxn60110)
- Maltose + Acceptor <=> Donor-H2 + 3'-dehydromaltose (rxn60579)
Consumed in:
- H2O + 3'-dehydromaltose => D-Glucose + 3-dehydro-alpha-D-glucose (rxn60271)